Pathway analysis of glycolysis and TCA cycle
Metabolic Phenotyping of Anks3 Depletion in mIMCD-3 cells - a Putative Nephronophthisis Candidate. Manuel Schlimpert, et al. Sci Rep. 2018;8:9022. PMC5998149, F4

Pathway analysis of glycolysis and TCA cycle. Analysis of energy metabolites revealed no global alterations upon Anks3 protein depletion. However, within the energy metabolism fructose as well as pyruvic acid levels were found to be reduced. Amino acids were detected to be strikingly upregulated upon protein depletion. Especially, phenylalanine and tyrosine, but also cysteine and glycine were detected to be upregulated. mIMCD3 krab shANKS3 cells were represented in red. Luci-i controls were depicted in green. Shaded areas indicate the standard deviation at each time point.
